MNXR148936: 1-Organyl-2-arachidonyl-sn-glycero-3-phosphocholine:1-organyl-2-lyso-sn-glycero-3-phosphoethanolamine arachidonoyltransferase (CoA-independent)

Reaction: 1-Radyl-2-lyso-sn-glycero-3-phosphoethanolamine (MNXM1107289) + a 1-alkyl-2-(5Z,8Z,11Z,14Z)-eicosatetraenoyl-sn-glycero-3-phosphocholine (MNXM734206) = 1-Alkyl-sn-glycero-3-phosphocholine (MNXM727579) + a 1-O-alkyl-2-(5Z,8Z,11Z,14Z)-eicosatetraenoyl-sn-glycero-3-phosphoethanolamine (MNXM729319)
Not balanced or not checked.
Compounds:
- 1-Radyl-2-lyso-sn-glycero-3-phosphoethanolamine (MNXM1107289; seedM:cpd03098), C5H13NO6P*, charge 0, SMILES [*]OCC(O)COP(=O)([O-])OCC[NH3+]
- a 1-alkyl-2-(5Z,8Z,11Z,14Z)-eicosatetraenoyl-sn-glycero-3-phosphocholine (MNXM734206; chebi:28894), C28H49NO7P*, charge 0, SMILES [*]OC[C@H](COP(=O)([O-])OCC[N+](C)(C)C)OC(=O)CCC/C=C\C/C=C\C/C=C\C/C=C\CCCCC
- 1-Alkyl-sn-glycero-3-phosphocholine (MNXM727579; seedM:cpd02649), C8H19NO6P*, charge 0, SMILES [*]OC[C@@H](O)COP(=O)([O-])OCC[N+](C)(C)C
- a 1-O-alkyl-2-(5Z,8Z,11Z,14Z)-eicosatetraenoyl-sn-glycero-3-phosphoethanolamine (MNXM729319; chebi:76251), C25H43NO7P*, charge 0, SMILES [*]OC[C@H](COP(=O)([O-])OCC[NH3+])OC(=O)CCC/C=C\C/C=C\C/C=C\C/C=C\CCCCC
EC numbers: 2.3.1.147 (glycerophospholipid arachidonoyl-transferase (CoA-independent))

The same reaction in each source database:
- ModelSEED rxn03230 (1-Organyl-2-arachidonyl-sn-glycero-3-phosphocholine:1-organyl-2-lyso-sn-glycero-3-phosphoethanolamine arachidonoyltransferase (CoA-independent); (CoA-independent); 1-Organyl-2-arachidonyl-sn-glycero-3-phosphocholine:1-organyl-2-; R04720; lyso-sn-glycero-3-phosphoethanolamine arachidonoyltransferase): 1-Alkyl-2-arachidonyl-sn-glycero-3-phosphocholine + 1-Radyl-2-lyso-sn-glycero-3-phosphoethanolamine = 1-Alkyl-sn-glycero-3-phosphocholine + 1-Alkyl-2-arachidonyl-sn-glycero-3-phosphoethanolamine
